Target: SLC7A11
Organism: Homo sapiens
Identifier: Q9UPY5
Protein name: Cystine/glutamate transporter

Regulation collected from pathway and interaction resources:
1. AKT1 (RAC-alpha serine/threonine-protein kinase) acts on SLC7A11 [PhosphoSite, REACH; PMID 28648777, 29259101, 33531365]
2. DEPTOR+EEF1A1+MLST8+MTOR+PRR5+RICTOR complex inhibits SLC7A11 [SIGNOR; PMID 28648777]
3. MTOR (Serine/threonine-protein kinase mTOR) acts on SLC7A11 [PhosphoSite, REACH, Sparser; PMID 33401748]
4. NFE2L2 (Nuclear factor erythroid 2-related factor 2) induces transcription of SLC7A11 [ExTRI, GEREDB, NTNU.Curated; PMID 12235164, 17113054, 25092871]
5. AR (Androgen receptor) regulates transcription of SLC7A11 [HTRIdb; PMID 20610535]
6. ATF4 (Cyclic AMP-dependent transcription factor ATF-4) induces transcription of SLC7A11 [NTNU.Curated, ReMap, DoRothEA confidence D; PMID 23592778]
7. FOSB+JUN complex induces transcription of SLC7A11 [ExTRI, NTNU.Curated; PMID 11213471]
8. FOSB+JUNB complex induces transcription of SLC7A11 [ExTRI, NTNU.Curated; PMID 11213471]
9. FOSB+JUND complex induces transcription of SLC7A11 [ExTRI, NTNU.Curated; PMID 11213471]
10. FOSL1+JUN complex induces transcription of SLC7A11 [ExTRI, NTNU.Curated; PMID 11213471]
11. FOSL1+JUNB complex induces transcription of SLC7A11 [ExTRI, NTNU.Curated; PMID 11213471]
12. FOSL1+JUND complex induces transcription of SLC7A11 [ExTRI, NTNU.Curated; PMID 11213471]
13. FOSL2+JUN complex induces transcription of SLC7A11 [ExTRI, NTNU.Curated; PMID 11213471]
14. FOSL2+JUNB complex induces transcription of SLC7A11 [ExTRI, NTNU.Curated; PMID 11213471]
15. FOSL2+JUND complex induces transcription of SLC7A11 [ExTRI, NTNU.Curated; PMID 11213471]
16. FOS+JUN complex induces transcription of SLC7A11 [ExTRI, NTNU.Curated; PMID 11213471]
17. FOS+JUNB complex induces transcription of SLC7A11 [ExTRI, NTNU.Curated; PMID 11213471]
18. FOS+JUND complex induces transcription of SLC7A11 [ExTRI, NTNU.Curated; PMID 11213471]
19. FOXP3 (Forkhead box protein P3) regulates transcription of SLC7A11 [HTRIdb; PMID 20554955]
20. JUN complex induces transcription of SLC7A11 [ExTRI, NTNU.Curated; PMID 11213471]
21. JUN (Transcription factor Jun) induces transcription of SLC7A11 [ENCODE-proximal, NTNU.Curated; PMID 11213471]
22. JUNB complex induces transcription of SLC7A11 [ExTRI, NTNU.Curated; PMID 11213471]
23. JUNB+JUND complex induces transcription of SLC7A11 [ExTRI, NTNU.Curated; PMID 11213471]
24. JUND complex induces transcription of SLC7A11 [ExTRI, NTNU.Curated; PMID 11213471]
25. JUN+JUNB complex induces transcription of SLC7A11 [ExTRI, NTNU.Curated; PMID 11213471]
26. JUN+JUND complex induces transcription of SLC7A11 [ExTRI, NTNU.Curated; PMID 11213471]
27. NFE2 (Transcription factor NF-E2 45 kDa subunit) induces transcription of SLC7A11 [ExTRI, NTNU.Curated; PMID 17113054]
28. NRF1 (Nuclear respiratory factor 1) represses transcription of SLC7A11 [ExTRI, NTNU.Curated; PMID 25092871]
29. POU2F1 (POU domain, class 2, transcription factor 1) represses transcription of SLC7A11 [ExTRI, NTNU.Curated; PMID 23592778]
30. TCF7L2 (Transcription factor 7-like 2) induces transcription of SLC7A11 [NTNU.Curated; PMID 23592778]
31. hsa-miR-122a;hsa-miR-122 targets the mRNA of SLC7A11 [miRTarBase; PMID 19296470]
32. hsa-miR-148a targets the mRNA of SLC7A11 [miRTarBase; PMID 37686618]
33. hsa-miR-27a targets the mRNA of SLC7A11 [miRTarBase; PMID 24516043]
34. hsa-miR-374b-5p targets the mRNA of SLC7A11 [miRTarBase; PMID 31878355]
35. hsa-miR-378a-3p targets the mRNA of SLC7A11 [miRTarBase; PMID 33116120]
36. Phosphorylation at Ser26 by EEF1A1 [PhosphoSite, REACH, SIGNOR, Sparser; PMID 33401748, 28648777]; DEPTOR [PhosphoSite, REACH, SIGNOR, Sparser; PMID 33401748, 28648777]; RICTOR [PhosphoSite, REACH, SIGNOR, Sparser; PMID 33401748, 28648777]; PRR5 [PhosphoSite, REACH, SIGNOR, Sparser; PMID 33401748, 28648777]; MLST8 [PhosphoSite, REACH, SIGNOR, Sparser; PMID 33401748, 28648777]; MTOR [PhosphoSite, REACH, SIGNOR, Sparser; PMID 33401748, 28648777]; AKT1 [PhosphoSite, REACH; PMID 28648777]
37. Binding partners, no direction known: BAAT [HPRD, SPIKE; PMID 12763038, 16189514]; SLC3A2 [BioGRID, HINT, HPRD, HuRI, KEGG, SPIKE; PMID 34709416, 33016372, 34880232, 35352032, 11406111, 12235164, 16189514]; TP53 [KEGG]

Intercellular roles and location: intracellular, peripheral, plasma membrane, receptor, transmembrane, transporter